# EMBRYO_SAC

Organism: Arabidopsis thaliana
Source: PlantGSEA

PO:0025074 embryo sac

Genes (30):
AGL23, AGL56, AGL83, AGL89, ANK6, ARF8, AT1G17310, AT1G28030, BAN, CEG, CYL1, DPB2, EDA25, FAC1, FIS2, GAF1, GRP23, HDG9, LPAT2, MEA, MK, MSI1, MYB64, OFP5, OSB1,
RCK, RID2, SWA1, TUB9, VDD

Collection: other
